Organism: Homo sapiens

Steps (the source gives no order; links and order are inferred where one step's product is used by another):

1.
Inputs: GH (GH1) [extracellular region] + GH R/IRS-1
Outputs: IRS-1 (IRS1) {active} + GH/GH R
Where:
  GH R/IRS-1 = complex of GH (GH1), IRS-1 (IRS1)
  GH/GH R = complex of GH (GH1), GH R (GHR)
Next: step 2

2.
Inputs: PI3K
Outputs: PI3K {active}
Enzyme or catalyst: IRS-1 (IRS1) {active}
Where:
  PI3K = complex of PI3K regulatory subunit polypeptide 1 (PIK3R1), phosphatidylinositol-4,5-bisphosphate 3-kinase (PIK3CA)
  PI3K {active} = complex of PI3K regulatory subunit polypeptide 1 (PIK3R1), phosphatidylinositol-4,5-bisphosphate 3-kinase (PIK3CA)
Next: step 3, step 5, step 4

3.
Inputs: PI3K {active}
Outputs: PI3K
Enzyme or catalyst: LY294002
Next: step 2

4.
Inputs: PI3K {active}
Outputs: PI3K
Enzyme or catalyst: Wortmannin
Next: step 2

5.
Inputs: PIP2
Outputs: PIP3
Enzyme or catalyst: PI3K {active}
Next: step 6, step 7

6.
Inputs: PIP3
Outputs: PIP2
Enzyme or catalyst: phosphatidylinositol-3,4,5-trisphosphate 3-phosphohydrolase (PTEN)
Next: step 5

7.
Inputs: PDK-1 (PDPK1) + PDK2
Outputs: PDK-1 (PDPK1) {active} + PDK2 {active}
Enzyme or catalyst: PIP3
Next: step 26, step 16, step 17, step 8, step 30, step 9

8.
Inputs: AKT (AKT1)
Outputs: AKT (AKT1) {active}
Enzyme or catalyst: PDK-1 (PDPK1) {active}
Next: step 10, step 31

9.
Inputs: AKT (AKT1)
Outputs: AKT (AKT1) {active}
Enzyme or catalyst: PDK2 {active}
Next: step 10, step 31

10.
Inputs: FRAP (MTOR)
Outputs: FRAP (MTOR) {active}
Enzyme or catalyst: AKT (AKT1) {active}
Next: step 12, step 28, step 11, step 15

11.
Inputs: FRAP (MTOR) {active}
Outputs: FRAP (MTOR)
Enzyme or catalyst: Rapamycin
Next: step 10

12. Complex assembly
Inputs: EIF-4E/EIF4EBP
Outputs: EIF-4E (EIF4E) + EIF-4EBP (EIF4EBP1) {inactive}
Enzyme or catalyst: FRAP (MTOR) {active}
Where:
  EIF-4E/EIF4EBP = complex of EIF-4EBP (EIF4EBP1), EIF-4E (EIF4E)
Next: step 14, step 13, step 21

13.
Inputs: EIF-4EBP (EIF4EBP1) {inactive}
Outputs: EIF-4EBP (EIF4EBP1)
Enzyme or catalyst: PPP2CA
Next: step 14

14. Complex assembly
Inputs: EIF-4EBP (EIF4EBP1) + EIF-4E (EIF4E)
Outputs: EIF-4E/EIF4EBP
Next: step 12

15.
Inputs: PPP2CA
Outputs: PPP2CA {inactive}
Enzyme or catalyst: FRAP (MTOR) {active}

16.
Inputs: PKC
Outputs: PKC {active}
Enzyme or catalyst: PDK2 {active}
Where:
  PKC = any of PKC-alpha (PRKCA), PKC-beta (PRKCB)
  PKC {active} = any of PKC-alpha (PRKCA), PKC-beta (PRKCB)
Next: step 27

17.
Inputs: PKC
Outputs: PKC {active}
Enzyme or catalyst: PDK-1 (PDPK1) {active}
Next: step 27

18.
Inputs: Mnk1 (MKNK1)
Outputs: Mnk1 (MKNK1) {active}
Enzyme or catalyst: ERK2 (MAPK1) {active}
Next: step 21

19.
Inputs: Mnk1 (MKNK1)
Outputs: Mnk1 (MKNK1) {active}
Enzyme or catalyst: ERK1 (MAPK3) {active}
Next: step 21

20.
Inputs: Mnk1 (MKNK1)
Outputs: Mnk1 (MKNK1) {active}
Enzyme or catalyst: p38 (MAPK14) {active}
Next: step 21

21. Complex assembly
Inputs: EIF-4A (EIF4A1) + EIF-4E (EIF4E) + EIF-4G (EIF4G1)
Outputs: EIF-4F
Enzyme or catalyst: Mnk1 (MKNK1) {active}
Where:
  EIF-4F = complex of EIF-4G (EIF4G1), EIF-4A (EIF4A1), EIF-4E (EIF4E)
Next: step 22

22. Complex assembly
Inputs: EIF-4F + PABP (PABPC1)
Outputs: PABP/EIF-4F
Where:
  PABP/EIF-4F = complex of EIF-4G (EIF4G1), EIF-4A (EIF4A1), EIF-4E (EIF4E), PABP (PABPC1)
Next: step 23

23. Complex assembly
Inputs: 43S Ribosome + PABP/EIF-4F
Outputs: 48S/S6
Where:
  43S Ribosome = complex of 40s Ribosome subunit, Met-tRNA
  48S/S6 = complex of EIF-4G (EIF4G1), S6 (PSMC4), 40s Ribosome subunit, EIF-4A (EIF4A1), EIF-4E (EIF4E), Met-tRNA, PABP (PABPC1)

24.
Inputs: p70S6K (RPS6KB1) {active}
Outputs: p70S6K (RPS6KB1)
Enzyme or catalyst: PPP2CA
Next: step 25, step 26, step 27, step 28, step 29, step 30, step 31

25.
Inputs: p70S6K (RPS6KB1)
Outputs: p70S6K (RPS6KB1) {active}
Enzyme or catalyst: ERK1 (MAPK3) {active}

26.
Inputs: p70S6K (RPS6KB1)
Outputs: p70S6K (RPS6KB1) {active}
Enzyme or catalyst: PDK2 {active}

27.
Inputs: p70S6K (RPS6KB1)
Outputs: p70S6K (RPS6KB1) {active}
Enzyme or catalyst: PKC {active}

28.
Inputs: p70S6K (RPS6KB1)
Outputs: p70S6K (RPS6KB1) {active}
Enzyme or catalyst: FRAP (MTOR) {active}

29.
Inputs: p70S6K (RPS6KB1)
Outputs: p70S6K (RPS6KB1) {active}
Enzyme or catalyst: ERK2 (MAPK1) {active}

30.
Inputs: p70S6K (RPS6KB1)
Outputs: p70S6K (RPS6KB1) {active}
Enzyme or catalyst: PDK-1 (PDPK1) {active}

31.
Inputs: p70S6K (RPS6KB1)
Outputs: p70S6K (RPS6KB1) {active}
Enzyme or catalyst: AKT (AKT1) {active}

32. Gene expression
Positive regulators: p70S6K (RPS6KB1) {active}

Genes (24): AKT1, EIF4A1, EIF4E, EIF4EBP1, EIF4G1, GH1, GHR, IRS1, MAPK1, MAPK14, MAPK3, MKNK1, MTOR, PABPC1, PDK2, PDPK1, PIK3CA, PIK3R1, PPP2CA, PRKCA, PRKCB, PSMC4, PTEN, RPS6KB1

Pathway: regulation of eif-4e and p70s6 kinase
BioCarta (as imported by the Pathway Interaction Database) eif4pathway